1-Chloro-2,2-bis(4'-chlorophenyl)ethylene + 2 H+ + 2 e- <=> 1-Chloro-2,2-bis(4'-chlorophenyl)ethane
KEGG reaction R05398

[Equation]
1-Chloro-2,2-bis(4'-chlorophenyl)ethylene + 2 H+ + 2 e- <=> 1-Chloro-2,2-bis(4'-chlorophenyl)ethane

[Compounds]
* H+ (C00080, H)
* e- (C05359)
* 1-Chloro-2,2-bis(4'-chlorophenyl)ethylene (C06637, C14H9Cl3)
* 1-Chloro-2,2-bis(4'-chlorophenyl)ethane (C06638, C14H11Cl3)

[Substrate-product pairs]
* 1-Chloro-2,2-bis(4'-chlorophenyl)ethylene / 1-Chloro-2,2-bis(4'-chlorophenyl)ethane (RC00266)

[Enzymes]
* (EC 1.3.-.-)

[Comment]
* DDMS dehydrogenase
